Type: small molecule
Organism: Homo sapiens

Targets:
1. [this small molecule] up-regulates the quantity of crotonoyl-CoA(4-) (small molecule) as its precursor. PMID 11134486

Regulator: butyryl-CoA(4-)
Identifier: CHEBI:57371